EC 3.6.1.27: undecaprenyl-diphosphate phosphatase (BRENDA) (part 1 of 2)
Reaction: ditrans,octacis-undecaprenyl diphosphate + H2O = ditrans,octacis-undecaprenyl phosphate + phosphate
Class: Hydrolases > Acting on acid anhydrides > In phosphorus-containing anhydrides
Synonyms: More, isoprenyl pyrophosphatase, C55-isoprenyl pyrophosphatase, C55-isoprenyl diphosphatase, Dolicholpyrophosphatase, undecaprenyl pyrophosphate phosphatase, BcrC, UppP, PgpB, undecaprenyl-pyrophosphate phosphatase, YbjG, YeiU, PbrB, C55-PP phosphatase, Und-pp phosphatase, Upp-P, bacA, UPP phosphatase, undecaprenyl pyrophosphatase, UPP-Pase, SMU.244, HupA, HP0851, C55-PP pyrophosphatase, undecaprenyl diphosphate phosphatase
BRENDA pathways: non-pathway related; peptidoglycan biosynthesis
MetaCyc pathways: (aminomethyl)phosphonate degradation; di-trans,poly-cis-undecaprenyl phosphate biosynthesis; glyphosate degradation III; juvenile hormone III biosynthesis I; phosphatidate metabolism, as a signaling molecule
KEGG pathways: Peptidoglycan biosynthesis

Stone, K.J.; Strominger, J.L. Mechanism of action of bacitracin: complexation with metal ion and C 55 -isoprenyl pyrophosphate (1971), Proc. Natl. Acad. Sci. USA, 68, 3223-3227.
Organisms: Enterococcus faecalis
Natural substrates and products: undecaprenyl diphosphate + H2O -> undecaprenyl phosphate + phosphate (involved in cyclic peptidoglycan pathway)
Substrates and products: undecaprenyl diphosphate + H2O -> undecaprenyl phosphate + phosphate
Metals and ions: Ca2+ (enhances inhibitory effect of bacitacin); Cd2+ (enhances inhibitory effect of bacitacin, slight inhibitory effect without bacitracin); Co2+ (enhances inhibitory effect of bacitacin, slight inhibitory effect without bacitracin); Cu2+ (enhances inhibitory effect of bacitacin); Fe2+ (enhances inhibitory effect of bacitacin, slight inhibitory effect without bacitracin); Mg2+ (enhances inhibitory effect of bacitacin); Mn2+ (enhances inhibitory effect of bacitacin, slight inhibitory effect without bacitracin); no requirement for added metal ions; Zn2+ (enhances inhibitory effect of bacitacin)
Inhibitors (-): bacitracin (complex formation with substrate + metal ion, reversed by addition of chelating agents)
Localisation: membrane

Goldman, R.; Strominger, J.L. Purification and properties of C 55 -isoprenylpyrophosphate phosphatase from Micrococcus lysodeikticus (1972), J. Biol. Chem., 247, 5116-5122.
Organisms: Micrococcus luteus
Natural substrates and products: undecaprenyl diphosphate + H2O -> undecaprenyl phosphate + phosphate (involved in cyclic peptidoglycan pathway)
Substrates and products: undecaprenyl diphosphate + H2O -> undecaprenyl phosphate + phosphate
Metals and ions: no requirement for added metal ions
Activators (+): ethanol (slight activation at concentration of 4 M); methanol (slight activation at concentration of 4 M); significant rise in activity at high ionic strength; n-Propanol (activating at concentrations below 1.5 M); Triton X-100; Triton X-114
Inhibitors (-): DTNB (slight inhibition); n-butanol; n-Propanol (inhibitory at concentrations above 1.5 M); p-chloromercuriphenylsulfonic acid; tetrahydrofuran (inhibitory at concentrations above 2 M)
KM: 0.4 mM for undecaprenyl diphosphate
Localisation: membrane
pH optimum: 7.3-7.5
pH range: 5-9
Thermal stability: -20 °C (significant loss of activity by freezing and thawing one time); 4 °C (30-40% loss of activity within 1 week); 25 °C (solubilized enzyme stable for 30 min below 25°C, loss of activity with higher temperatures); 40 °C (particular enzyme stable for 30 min below 40°C, loss of activity with higher temperatures)
Stability: ascorbic acid stabilizes
Purification: partial

El Ghachi, M.; Derbise, A.; Bouhss, A.; Mengin-Lecreulx, D. Identification of multiple genes encoding membrane proteins with undecaprenyl pyrophosphate phosphatase (UppP) activity in Escherichia coli (2005), J. Biol. Chem., 280, 18689-18695.
Organisms: Escherichia coli
Protein: strains DH5alpha, JM83 and C43(DE3)
Substrates and products: undecaprenyl diphosphate + H2O -> undecaprenyl phosphate + phosphate
Names used: undecaprenyl pyrophosphate phosphatase; UppP

Bernard, R.; El Ghachi, M.; Mengin-Lecreulx, D.; Chippaux, M.; Denizot, F. BcrC from Bacillus subtilis acts as an undecaprenyl pyrophosphate phosphatase in bacitracin resistance (2005), J. Biol. Chem., 280, 28852-28857.
Organisms: Bacillus subtilis
Inhibitors (-): bacitracin; no inhibitory effect by reserpine
Specific activity: 0.198 µmol/min/mg (non-purified); 0.23 µmol/min/mg (after first step of n-dodecyl-beta-D-maltoside extraction); 0.73 µmol/min/mg (purified His-tagged BcrC)
Molecular weight: 22000 Da (SDS-PAGE, His-tagged BcrC)
Names used: BcrC (formerly YwoA); undecaprenyl pyrophosphate phosphatase

Touze, T.; Blanot, D.; Mengin-Lecreulx, D. Substrate specificity and membrane topology of Escherichia coli PgpB, an undecaprenyl pyrophosphate phosphatase (2008), J. Biol. Chem., 283, 16573-16583.
Organisms: Escherichia coli
Natural substrates and products: undecaprenyl diphosphate + H2O -> undecaprenyl phosphate + phosphate (the synthesis of the lipid carrier undecaprenyl phosphate, C55-P, requires the dephosphorylation of its precursor, undecaprenyl pyrophosphate, C55-PP, the dephosphorylation involves four integral membrane proteins, BacA, and three members of the type 2 phosphatidic acid phosphatase family, PgpB, YbjG, and YeiU, overview)
Substrates and products: diacylglycerol diphosphate + H2O -> diacylglycerol phosphate + phosphate; diphosphate + H2O -> 2 phosphate (low activity); farnesyl diphosphate + H2O -> farnesyl phosphate + phosphate; isopentenyl diphosphate + H2O -> isopentenyl phosphate + phosphate (low activity); substrate specificity, overview; phosphatidic acid + H2O -> ? (low activity); undecaprenyl diphosphate + H2O -> undecaprenyl phosphate + phosphate (low activity)
Activators (+): cardiolipin; diacylglycerol diphosphate (increases the activity with undecaprenyl diphosphate by about 400%); phosphatidylglycerol; Phospholipids
KM: 0.08 mM for diacylglycerol diphosphate (pH 7.5, 37°C, recombinant enzyme); 0.096 mM for farnesyl diphosphate (pH 7.5, 37°C, recombinant enzyme); 0.53 mM for undecaprenyl diphosphate (pH 7.5, 37°C, recombinant enzyme); 1.7 mM for phosphatidic acid (pH 7.5, 37°C, recombinant enzyme); 3.6 mM for isopentenyl diphosphate (pH 7.5, 37°C, recombinant enzyme); 3.9 mM for diphosphate (pH 7.5, 37°C, recombinant enzyme)
kcat: 9 s-1 for undecaprenyl diphosphate (pH 7.5, 37°C, recombinant enzyme); 19 s-1 for isopentenyl diphosphate (pH 7.5, 37°C, recombinant enzyme); 48 s-1 for diphosphate (pH 7.5, 37°C, recombinant enzyme); 61 s-1 for phosphatidic acid (pH 7.5, 37°C, recombinant enzyme); 280 s-1 for diacylglycerol diphosphate (pH 7.5, 37°C, recombinant enzyme); 290 s-1 for farnesyl diphosphate (pH 7.5, 37°C, recombinant enzyme)
Specific activity: 1 µmol/min/mg (purified recombinant enzyme, substrate isopentenyl diphosphate); 3 µmol/min/mg (purified recombinant enzyme, substrate undecaprenyl diphosphate); 6.7 µmol/min/mg (purified recombinant enzyme, substrate phosphatidic acid); 300 µmol/min/mg (purified recombinant enzyme, substrate farnesyl diphosphate); 310 µmol/min/mg (purified recombinant enzyme, substrate diacylglycerol diphosphate)
Localisation: membrane (integral, PgpB contains six transmembrane segments, a large periplasmic loop, and the type 2 phosphatidic acid phosphatase signature residues at a periplasmic location); topological mapping, modelling, overview; periplasm (PgpB contains six transmembrane segments, a large periplasmic loop, and the type 2 phosphatidic acid phosphatase signature residues at a periplasmic location)
Subunits: the enzyme exists as a monomer in n-dodecyl-beta-D-maltoside solution, topological mapping, overview; oligomer (x * 30158, mass spectrometry, x * 30000, SDS-PAGE)
Molecular weight: 30000 Da (x * 30158, mass spectrometry, x * 30000, SDS-PAGE); 30158 Da (x * 30158, mass spectrometry, x * 30000, SDS-PAGE); 110000 Da (recombinant His-tagged enzyme, gel filtration)
pH optimum: 6.5-7.5
pH range: 5-9 (50% of maximal activity at pH values other than pH 6.5-pH 7.5)
Temperature optimum: 37 °C (assay at)
Cloning: gene pgpB, overexpression of His-tagged enzyme in strain DH5alpha and C43
Purification: recombinant His-tagged enzyme from membranes to homogeneity by ultracentrifugation, nickel affinity chromatography
Names used: the enzyme is a member of the type 2 phosphatidic acid phosphatase family; PgpB; undecaprenyl pyrophosphate phosphatase

Tatar, L.D.; Marolda, C.L.; Polischuk, A.N.; van Leeuwen, D.; Valvano, M.A. An Escherichia coli undecaprenyl-pyrophosphate phosphatase implicated in undecaprenyl phosphate recycling (2007), Microbiology, 153, 2518-2529.
Organisms: Escherichia coli
Protein: genes uppP, ybjG, and yeiU
Natural substrates and products: undecaprenyl diphosphate + H2O -> undecaprenyl phosphate + phosphate (the dephosphorylation of Und-PP, from de novo synthesis, produces undecaprenyl phosphate, a universal lipid carrier of glycan biosynthetic intermediates for carbohydrate polymers that are exported to the bacterial cell envelope, YbjG and YeiU are implicated in the recycling of periplasmic Und-PP molecules)
Substrates and products: undecaprenyl diphosphate + H2O -> undecaprenyl phosphate + phosphate
Localisation: cytoplasm (UppP and UppS exert their enzymic activity on the cytoplasmic side of the plasma membrane); periplasm (YbjG and, to a lesser extent, YeiU exert their enzymic activity on the periplasmic side of the plasma membrane)
Source tissue: UppP accounts for 75% of the total cellular Und-PP pyrophosphatase activity
Variants: construction of chromosomal gene deletions mutants, double and triple deletion mutants in the genes uppP and ybjG, and uppP, ybjG and yeiU, respectively, are supersensitive to the Und-P de novo biosynthesis inhibitor fosmidomycin, while single or combined deletions including pgpB have no effect on fosmidomycin supersensitivity, overview
Names used: undecaprenyl-pyrophosphate phosphatase; UppP (formerly BacA); YbjG; YeiU

Hynninen, A.; Touze, T.; Pitkaenen, L.; Mengin-Lecreulx, D.; Virta, M. An efflux transporter PbrA and a phosphatase PbrB cooperate in a lead-resistance mechanism in bacteria (2009), Mol. Microbiol., 74, 384-394.
Organisms: Cupriavidus metallidurans, Cupriavidus metallidurans CH34
Substrates and products: 4-nitrophenyl phosphate + H2O -> 4-nitrophenol + phosphate (low activity) [Cupriavidus metallidurans, Cupriavidus metallidurans CH34]; diacylglycerol diphosphate + H2O -> diacylglycerol phosphate + phosphate (low activity) [Cupriavidus metallidurans, Cupriavidus metallidurans CH34]; diphosphate + H2O -> phosphate + phosphate (low activity) [Cupriavidus metallidurans]; farnesyl diphosphate + H2O -> farnesyl phosphate + phosphate [Cupriavidus metallidurans, Cupriavidus metallidurans CH34]; isopentenyl diphosphate + H2O -> isopentenyl phosphate + phosphate (low activity) [Cupriavidus metallidurans]; undecaprenyl phosphate is no substrate, no activity on monophosphate compounds is observed. PbrB cannot dephosphorylate phosphatidic acid or glucose-6-phosphate [Cupriavidus metallidurans, Cupriavidus metallidurans CH34]; undecaprenyl diphosphate + H2O -> undecaprenyl phosphate + phosphate [Cupriavidus metallidurans, Cupriavidus metallidurans CH34]
Inhibitors (-): bacitracin (partial inhibition at 10 mM bacitracin) [Cupriavidus metallidurans]; the enzyme is not inhibited by Pb2+ (0.0001-10 mM) [Cupriavidus metallidurans]
Localisation: membrane [Cupriavidus metallidurans]
Cloning: expressed in Escherichia coli strain BWTs2bacA [Cupriavidus metallidurans]
Names used: C55-PP phosphatase [Cupriavidus metallidurans]; PbrB [Cupriavidus metallidurans]; undecaprenyl pyrophosphate phosphatase [Cupriavidus metallidurans]

Coker, O.; Palittapongarnpim, P. Current understanding of de novo synthesis of bacterial lipid carrier (undecaprenyl phosphate): More enzymes to be discovered (2011), Afr. J. Microbiol. Res., 5, 2555-2565.
Organisms: Bacillus subtilis, Escherichia coli
Protein: bcrC (P94571) [Bacillus subtilis]; uppP (P60932) [Escherichia coli]
Substrates and products: undecaprenyl diphosphate + H2O -> undecaprenyl phosphate + phosphate [Bacillus subtilis, Escherichia coli]
Function: malfunction (an undecaprenyl pyrophosphate phosphatase null mutant does not show any significant growth or morphological defect, neither is its sensitivity to bacitracin affected. However, the enzyme activity in the mutant is reduced by 75%) [Escherichia coli]; physiological function (the enzyme confers resistance to bacitracin) [Bacillus subtilis]
Localisation: membrane (inner cytoplasmic membrane) [Bacillus subtilis, Escherichia coli]
Names used: bacA [Escherichia coli]; BcrC [Bacillus subtilis]; Und-pp phosphatase [Bacillus subtilis, Escherichia coli]; undecaprenyl pyrophosphate phosphatase [Bacillus subtilis, Escherichia coli]; Upp-P [Bacillus subtilis, Escherichia coli]

Hashizume, H.; Sawa, R.; Harada, S.; Igarashi, M.; Adachi, H.; Nishimura, Y.; Nomoto, A. Tripropeptin C blocks the lipid cycle of cell wall biosynthesis by complex formation with undecaprenyl pyrophosphate (2011), Antimicrob. Agents Chemother., 55, 3821-3828.
Organisms: Micrococcus luteus
Protein: uppP (C5CBT8)
Inhibitors (-): bacitracin; tripropeptin C (tripropeptin C can potentially inhibit C55-PP phosphatase activity, which plays a crucial role in the lipid cycle of peptidoglycan synthesis)
IC50: 0.00003-0.0001 mM for tripropeptin C (in 100 mM Tris-HCl, 10 mM MgCl2 and 3.9 mM n-dodecyl-beta-maltoside (pH 7.5), 1.25 mM CaCl2, at 30°C)
Localisation: membrane
Names used: C55-PP phosphatase; undecaprenyl pyrophosphate phosphatase; UppP

Shaaly, A.; Kalamorz, F.; Gebhard, S.; Cook, G.M. Undecaprenyl pyrophosphate phosphatase confers low-level resistance to bacitracin in Enterococcus faecalis (2013), J. Antimicrob. Chemother., 68, 1583-1593.
Organisms: Enterococcus faecalis
Protein: uppP (Q5WNX2)
Function: physiological function mutants lacking enzymic activity show no significant changes in growth rate, colony morphology and biofilm formation. The mutants exhibit increased susceptibility to bacitracin. When the enzyme is expressed in a wild-type background, the minimum inhibitory concentration of bacitracin increases to 256 mg/L. The minimum inhibitory concentrations of cefoxitin, teicoplanin, vancomycin, gentamicin, enrofloxacin and D-cycloserine are unaltered in the mutant relative to the wild-type, as are susceptibilities to other stress agents such as glycine, lysozyme, NaCl, SDS, low and high pH, oxidative stress and ethanol
Expression: expression of is constitutive and not affected by bacitracin or cell wall-active antimicrobials additional information

Chang, H.Y.; Chou, C.C.; Hsu, M.F.; Wang, A.H. Proposed carrier lipid-binding site of undecaprenyl pyrophosphate phosphatase from Escherichia coli (2014), J. Biol. Chem., 289, 18719-18735.
Organisms: Escherichia coli
Protein: uppP (P60932)
Substrates and products: farnesyl diphosphate + H2O -> farnesyl phosphate + phosphate
Metals and ions: Ca2+ (or Mg2+, absolutely required); Mg2+ (or Ca2+, absolutely required)
Inhibitors (-): bacitracin; EDTA (5 mM, complete loss of activity)
Ki: 0.0078 mM for bacitracin (pH 7.0, 37°C)
IC50: 0.033 mM for bacitracin (pH 7.0, 37°C)
KM: 0.0108 mM for farnesyl diphosphate (wild-type, pH 7.0, 37°C)
kcat: 2.1 s-1 for farnesyl diphosphate (wild-type, pH 7.0, 37°C)
Variants: D111A (mutation in membrane-water interface, 100% residual activity); D150A (mutation in membrane-water interface, 64% residual activity); D43A (mutation in aequous interface, 73% residual activity); E17A (mutation within the consensus regions, 26% residiual activity); E17A/E21A (mutation within the consensus regions, mutant is completely inactive); E194A (mutation in aequous interface, 31% residual activity); E21A (mutation within the consensus regions, 40% residiual activity); E41A (mutation in aequous interface, 85% residual activity); E49A (mutation in membrane-water interface, 36% residual activity); H30A (mutation within the consensus regions, mutant is completely inactive); Q53A (mutation in membrane-water interface, 14% residual activity); R174A (mutation within the consensus regions, mutant is completely inactive); R189A (mutation in aequous interface, 11% residual activity); R261A (completely inactive); S173A (mutation within the consensus regions, mutant is completely inactive); S175A (mutation within the consensus regions, 32% residiual activity); T178A (mutation within the consensus regions, mutant is completely inactive)
Subunits: x * 17388, mass spectrometry
Molecular weight: 17388 Da (x * 17388, mass spectrometry)
pH optimum: 6.5-7
Names used: UppP

Kawakami, N.; Fujisaki, S. Undecaprenyl phosphate metabolism in Gram-negative and Gram-positive bacteria (2018), Biosci. Biotechnol. Biochem., 82, 940-946 .
Organisms: Escherichia coli
Substrates and products: diacylglycerol diphosphate + H2O -> diacylglycerol phosphate + phosphate; farnesyl diphosphate + H2O -> farnesyl phosphate + phosphate; undecaprenyl diphosphate + H2O -> undecaprenyl phosphate + phosphate
Localisation: cytoplasmic membrane
Names used: bacA; PgpB; UPP phosphatase; YbjG

Wang, Y.; Desai, J.; Zhang, Y.; Malwal, S.R.; Shin, C.J.; Feng, X.; Sun, H.; Liu, G.; Guo, R.T.; Oldfield, E. Bacterial cell growth inhibitors targeting undecaprenyl diphosphate synthase and undecaprenyl diphosphate phosphatase (2016), ChemMedChem, 11, 2311-2319 .
Organisms: Escherichia coli
Natural substrates and products: ditrans,octacis-undecaprenyl diphosphate + H2O -> ditrans,octacis-undecaprenyl phosphate + phosphate; undecaprenyl diphosphate + H2O -> undecaprenyl phosphate + phosphate
Inhibitors (-): (5-bromo-2-[[3-(octyloxy)phenyl]methoxy]phenyl)phosphonic acid; 2-(N-methyl-3-(octyloxy)benzamido)phenylphosphonic acid; 2-methoxy-6-[3-(octyloxy)benzamido]benzoic acid; 2-[3,4-bis(2-methoxyethoxy)benzamido]-5-bromobenzoic acid; 2-[3-(hexyloxy)benzamido]benzoic acid; 2-[3-(octyloxy)benzamido]-5-(trifluoromethoxy)benzoic acid (most potent inhibitor); 2-[3-(octyloxy)benzamido]-5-phosphonobenzoic acid; 2-[3-(octyloxy)benzamido]benzoic acid; 2-[methyl[3-(octyloxy)benzoyl]amino]benzoic acid; 3,4,5-trimethoxy-2-[3-(octyloxy)benzamido]benzoic acid; 3-fluoro-2-[3-(octyloxy)benzamido]benzoic acid; 3-[3-(hexyloxy)benzamido]-4-hydroxybenzoic acid; 3-[3-(octyloxy)benzamido]benzene-1,2-dicarboxylic acid; 3-[3-(octyloxy)benzamido]benzoic acid; 4,5-difluoro-2-[3-(octyloxy)benzamido]benzoic acid; 4-hydroxy-3-[3-(octyloxy)benzamido]benzoic acid; 4-[3-(octyloxy)benzamido]benzene-1,3-dicarboxylic acid; 5-(diethoxyphosphoryl)-2-[3-(octyloxy)benzamido]benzoic acid; 5-(methanesulfonyl)-2-[3-(octyloxy)benzamido]benzoic acid; 5-bromo-2-[3-(3,3-dimethylbut-1-yn-1-yl)benzamido]benzoic acid; 5-bromo-2-[3-(octyloxy)benzamido]benzoic acid; 5-chloro-2-[3-(octyloxy)benzamido]benzoic acid; 5-fluoro-2-(3-(octyloxy)benzamido)benzoic acid; 5-fluoro-2-[3-(hexyloxy)benzamido]benzoic acid; 5-fluoro-2-[3-(octyloxy)benzamido]benzoic acid; 5-hydroxy-2-[3-(octyloxy)benzamido]benzoic acid; 5-methoxy-2-[3-(octyloxy)benzamido]benzoic acid; 5-methoxy-4-(2-methoxyethoxy)-2-[3-(octyloxy)benzamido]benzoic acid; 5-nitro-2-[3-(octyloxy)benzamido]benzoic acid; 5-[3-(octyloxy)benzamido]benzene-1,3-dicarboxylic acid; bacitracin; N-(2-carbamoylphenyl)-3-(octyloxy)benzamide; [2-[3-(octyloxy)benzamido]phenyl]phosphonic acid; [3-[3-(octyloxy)benzamido]phenyl]phosphonic acid
IC50: 0.00083 mM for 2-[3-(octyloxy)benzamido]-5-(trifluoromethoxy)benzoic acid (at pH 7.5 and 20°C); 0.00083 mM for 2-[3-(octyloxy)benzamido]-5-(trifluoromethoxy)benzoic acid (pH and temperature not specified in the publication, mutant enzyme Y246D); 0.0013 mM for 5-nitro-2-[3-(octyloxy)benzamido]benzoic acid (at pH 7.5 and 20°C); 0.0013 mM for 5-fluoro-2-[3-(octyloxy)benzamido]benzoic acid (pH and temperature not specified in the publication, mutant enzyme Y246D); 0.0027 mM for 5-fluoro-2-(3-(octyloxy)benzamido)benzoic acid (at pH 7.5 and 20°C); 0.0027 mM for 5-fluoro-2-[3-(octyloxy)benzamido]benzoic acid (pH and temperature not specified in the publication, mutant enzyme Y246D); 0.003 mM for 5-chloro-2-[3-(octyloxy)benzamido]benzoic acid (at pH 7.5 and 20°C); 0.003 mM for 5-chloro-2-[3-(octyloxy)benzamido]benzoic acid (pH and temperature not specified in the publication, mutant enzyme Y246D); 0.0034 mM for 4,5-difluoro-2-[3-(octyloxy)benzamido]benzoic acid (at pH 7.5 and 20°C); 0.0034 mM for 4,5-difluoro-2-[3-(octyloxy)benzamido]benzoic acid (pH and temperature not specified in the publication, mutant enzyme Y246D); 0.0042 mM for 2-[3-(octyloxy)benzamido]-5-phosphonobenzoic acid (at pH 7.5 and 20°C); 0.0042 mM for 5-bromo-2-[3-(octyloxy)benzamido]benzoic acid (at pH 7.5 and 20°C); 0.0042 mM for 2-[3-(octyloxy)benzamido]-5-phosphonobenzoic acid (pH and temperature not specified in the publication, mutant enzyme Y246D); 0.0042 mM for 5-bromo-2-[3-(octyloxy)benzamido]benzoic acid (pH and temperature not specified in the publication, mutant enzyme Y246D); 0.0065 mM for 2-(N-methyl-3-(octyloxy)benzamido)phenylphosphonic acid (at pH 7.5 and 20°C); 0.0065 mM for [2-[3-(octyloxy)benzamido]phenyl]phosphonic acid (pH and temperature not specified in the publication, mutant enzyme Y246D); 0.0067 mM for (5-bromo-2-[[3-(octyloxy)phenyl]methoxy]phenyl)phosphonic acid (at pH 7.5 and 20°C); 0.0067 mM for (5-bromo-2-[[3-(octyloxy)phenyl]methoxy]phenyl)phosphonic acid (pH and temperature not specified in the publication, mutant enzyme Y246D); 0.0071 mM for [3-[3-(octyloxy)benzamido]phenyl]phosphonic acid (at pH 7.5 and 20°C); 0.0085 mM for 3-fluoro-2-[3-(octyloxy)benzamido]benzoic acid (at pH 7.5 and 20°C); 0.0085 mM for 5-(diethoxyphosphoryl)-2-[3-(octyloxy)benzamido]benzoic acid (pH and temperature not specified in the publication, mutant enzyme Y246D); 0.0098 mM for 5-(methanesulfonyl)-2-[3-(octyloxy)benzamido]benzoic acid (at pH 7.5 and 20°C); 0.0098 mM for 5-(methanesulfonyl)-2-[3-(octyloxy)benzamido]benzoic acid (pH and temperature not specified in the publication, mutant enzyme Y246D); 0.01 mM for 2-[3-(octyloxy)benzamido]benzoic acid (at pH 7.5 and 20°C); 0.01 mM for 2-[3-(octyloxy)benzamido]benzoic acid (pH and temperature not specified in the publication, mutant enzyme Y246D); 0.011 mM for 5-hydroxy-2-[3-(octyloxy)benzamido]benzoic acid (at pH 7.5 and 20°C); 0.011 mM for 5-hydroxy-2-[3-(octyloxy)benzamido]benzoic acid (pH and temperature not specified in the publication, mutant enzyme Y246D); 0.02 mM for 5-fluoro-2-[3-(hexyloxy)benzamido]benzoic acid (at pH 7.5 and 20°C); 0.02 mM for 5-fluoro-2-[3-(hexyloxy)benzamido]benzoic acid (pH and temperature not specified in the publication, mutant enzyme Y246D); 0.031 mM for 4-hydroxy-3-[3-(octyloxy)benzamido]benzoic acid (at pH 7.5 and 20°C); 0.031 mM for 3-[3-(hexyloxy)benzamido]-4-hydroxybenzoic acid (pH and temperature not specified in the publication, mutant enzyme Y246D); 0.032 mM for bacitracin (pH and temperature not specified in the publication); 0.032 mM for bacitracin (at pH 7.5 and 20°C); 0.045 mM for 2-[3-(hexyloxy)benzamido]benzoic acid (at pH 7.5 and 20°C); 0.045 mM for 2-[3-(hexyloxy)benzamido]benzoic acid (pH and temperature not specified in the publication, mutant enzyme Y246D); 0.073 mM for 3-[3-(octyloxy)benzamido]benzoic acid (at pH 7.5 and 20°C); 0.073 mM for 3-[3-(octyloxy)benzamido]benzoic acid (pH and temperature not specified in the publication, mutant enzyme Y246D)
IC50: 0.2 mM for 2-methoxy-6-[3-(octyloxy)benzamido]benzoic acid (IC50 above 0.2 mM, at pH 7.5 and 20°C); 0.2 mM for 2-[3,4-bis(2-methoxyethoxy)benzamido]-5-bromobenzoic acid (IC50 above 0.2 mM, at pH 7.5 and 20°C); 0.2 mM for 2-[methyl[3-(octyloxy)benzoyl]amino]benzoic acid (IC50 above 0.2 mM, at pH 7.5 and 20°C); 0.2 mM for 3,4,5-trimethoxy-2-[3-(octyloxy)benzamido]benzoic acid (IC50 above 0.2 mM, at pH 7.5 and 20°C); 0.2 mM for 3-[3-(octyloxy)benzamido]benzene-1,2-dicarboxylic acid (IC50 above 0.2 mM, at pH 7.5 and 20°C); 0.2 mM for 4-[3-(octyloxy)benzamido]benzene-1,3-dicarboxylic acid (IC50 above 0.2 mM, at pH 7.5 and 20°C); 0.2 mM for 5-(diethoxyphosphoryl)-2-[3-(octyloxy)benzamido]benzoic acid (IC50 above 0.2 mM, at pH 7.5 and 20°C); 0.2 mM for 5-bromo-2-[3-(3,3-dimethylbut-1-yn-1-yl)benzamido]benzoic acid (IC50 above 0.2 mM, at pH 7.5 and 20°C); 0.2 mM for 5-methoxy-2-[3-(octyloxy)benzamido]benzoic acid (IC50 above 0.2 mM, at pH 7.5 and 20°C); 0.2 mM for 5-methoxy-4-(2-methoxyethoxy)-2-[3-(octyloxy)benzamido]benzoic acid (IC50 above 0.2 mM, at pH 7.5 and 20°C); 0.2 mM for 5-[3-(octyloxy)benzamido]benzene-1,3-dicarboxylic acid (IC50 above 0.2 mM, at pH 7.5 and 20°C); 0.2 mM for N-(2-carbamoylphenyl)-3-(octyloxy)benzamide (IC50 above 0.2 mM, at pH 7.5 and 20°C)
Localisation: membrane
Application: pharmacology (the enzyme is an attractive drug target since it is not used by humans)
Names used: undecaprenyl diphosphate phosphatase; UppP

Elsebaei, M.; Mohammad, H.; Samir, A.; Abutaleb, N.; Norvil, A.; Michie, A.; Moustafa, M.; Samy, H.; Gowher, H.; Seleem, M.; Mayhoub, A. Lipophilic efficient phenylthiazoles with potent undecaprenyl pyrophosphatase inhibitory activity (2019), Eur. J. Med. Chem., 175, 49-62 .
Organisms: Staphylococcus aureus, Staphylococcus aureus USA 400
Natural substrates and products: undecaprenyl diphosphate + H2O -> undecaprenyl phosphate + phosphate [Staphylococcus aureus, Staphylococcus aureus USA 400]
Cloning: expressed in Escherichia coli C42(DE3) cells [Staphylococcus aureus]
Purification: Ni-NTA column chromatography [Staphylococcus aureus]
Names used: undecaprenyl pyrophosphatase [Staphylococcus aureus]; UppP [Staphylococcus aureus]

Radeck, J.; Lautenschlaeger, N.; Mascher, T. The essential UPP phosphatase pair BcrC and UppP connects cell wall homeostasis during growth and sporulation with cell envelope stress response in Bacillus subtilis (2017), Front. Microbiol., 8, 2403 .
Organisms: Bacillus subtilis
Natural substrates and products: undecaprenyl diphosphate + H2O -> undecaprenyl phosphate + phosphate
Function: malfunction (single uppP or bcrC enzyme deletions show no or less than 0.1% misshaped cells. In contrast, both enzyme depletions leads to a severe phenotype during exponential growth phase); physiological function (the enzyme BcrC is more relevant during vegetative growth while the enzyme UppP is crucial for normal sporulation. Together, enzyme forms bcrC and uppP encode the essential undecaprenyl diphosphatase function of Bacillus subtilis)
Names used: BcrC; UPP phosphatase; UppP

Zhao, H.; Sun, Y.; Peters, J.M.; Gross, C.A.; Garner, E.C.; Helmann, J.D. Depletion of undecaprenyl pyrophosphate phosphatases disrupts cell envelope biogenesis in Bacillus subtilis (2016), J. Bacteriol., 198, 2925-2935 .
Organisms: Bacillus subtilis
Natural substrates and products: undecaprenyl diphosphate + H2O -> undecaprenyl phosphate + phosphate
Function: malfunction (enzyme depletion disrupts cell envelope biogenesis in Bacillus subtilis and leads to morphological defects consistent with a failure of cell envelope synthesis and strongly activates the sigmaM-dependent cell envelope stress response)
Names used: BcrC; undecaprenyl pyrophosphate phosphatase; UPP phosphatase; UPP-Pase; UppP

Jalal, N.; Tian, X.L.; Dong, G.; Upham, J.; Chen, C.; Parcells, M.; Li, Y.H. Identification and characterization of SMU.244 encoding a putative undecaprenyl pyrophosphate phosphatase protein required for cell wall biosynthesis and bacitracin resistance in Streptococcus mutans (2015), Microbiology, 161, 1857-1870 .
Organisms: Streptococcus mutans, Streptococcus mutans WT UA159
Natural substrates and products: undecaprenyl diphosphate + H2O -> undecaprenyl phosphate + phosphate [Streptococcus mutans, Streptococcus mutans WT UA159]
Substrates and products: farnesyl diphosphate + H2O -> farnesyl phosphate + phosphate [Streptococcus mutans, Streptococcus mutans WT UA159]
Metals and ions: Mg2+ (10 mM used in assay conditions) [Streptococcus mutans]
Inhibitors (-): EDTA (complete inhibition at 5 mM) [Streptococcus mutans]
Function: malfunction (enzyme deletion results in a mutant with reduced biofilm formation that is highly sensitive to bacitracin, but confers more resistance to lactococcin G) [Streptococcus mutans]; physiological function (the enzyme plays important roles in cell wall biosynthesis and bacitracin resistance) [Streptococcus mutans]
Expression: up-regulated (enzyme expression is induced by a sub-MIC of bacitracin) [Streptococcus mutans]
Localisation: membrane [Streptococcus mutans]
Subunits: x * 31232, calculated from amino acid sequence [Streptococcus mutans]
pI: 10 (calculated from amino acid sequence) [Streptococcus mutans]
Cloning: expressed in Escherichia coli BL21(DE3)pLyS cells [Streptococcus mutans]
Purification: Ni-charged resin column chromatography [Streptococcus mutans]
Names used: SMU.244 (locus name) [Streptococcus mutans]; undecaprenyl pyrophosphate phosphatase [Streptococcus mutans]; UppP [Streptococcus mutans]

El Ghachi, M.; Howe, N.; Huang, C.Y.; Olieric, V.; Warshamanage, R.; Touze, T.; Weichert, D.; Stansfeld, P.J.; Wang, M.; Kerff, F.; Caffrey, M. Crystal structure of undecaprenyl-pyrophosphate phosphatase and its role in peptidoglycan biosynthesis (2018), Nat. Commun., 9, 1078 .
Organisms: Escherichia coli
Protein: uppP (P60932)
Natural substrates and products: undecaprenyl diphosphate + H2O -> undecaprenyl phosphate + phosphate
Substrates and products: farnesyl diphosphate + H2O -> farnesyl phosphate + phosphate
Metals and ions: Ca2+ (the enzyme has a requirement for divalent cations and is most active with calcium)
Localisation: membrane
Variants: S27A (inactive)
Crystal structure: using 40% (w/v) PEG 400, 0.3-0.5M ammonium citrate dibasic and 0.1M sodium citrate pH 5.0
Cloning: expressed in Escherichia coli C43(DE3) cells
Purification: HisTrap column chromatography and Superdex S200 gel filtration
Names used: bacA; undecaprenyl-pyrophosphate phosphatase; UppP

Manat, G.; El Ghachi, M.; Auger, R.; Baouche, K.; Olatunji, S.; Kerff, F.; Touze, T.; Mengin-Lecreulx, D.; Bouhss, A. Membrane topology and biochemical characterization of the Escherichia coli BacA undecaprenyl-pyrophosphate phosphatase (2015), PLoS ONE, 10, e0142870 .
Organisms: Escherichia coli
Natural substrates and products: undecaprenyl diphosphate + H2O -> undecaprenyl phosphate + phosphate
Substrates and products: diacylglycerol diphosphate + H2O -> diacylglycerol phosphate + phosphate (relatively good substrate); farnesyl diphosphate + H2O -> farnesyl phosphate + phosphate; no activity with isopentenyl diphosphate, phosphatidylglycerol phosphate and phosphatidic acid
Metals and ions: Ca2+ (the enzyme activity lost after treatment with 0.05 mM EDTA is not only fully recovered following addition of Ca2+ (1 mM) but also greatly enhanced by an about 9fold factor); Mg2+ (the enzyme activity lost after treatment with 0.05 mM EDTA is fully recovered following addition of Mg2+ (1 mM)); Mn2+ (the enzyme activity lost after treatment with 0.05 mM EDTA is partially recovered following addition of Mn2+ (1 mM)); no activity with Co2+, Fe2+, Zn2+, and Cu2+
Activators (+): Lauryldimethylamine oxide (the enzyme shows optimal activity at 0.1% (v/v) lauryldimethylamine oxide (4.3 mM)); n-dodecyl-beta-D-maltopyranoside (the enzyme activity appears optimal at low n-dodecyl-beta-D-maltopyranoside concentrations around 0.050-15% (v/v) (1-3 mM))
Inhibitors (-): EDTA (95% inhibition at 0.05 mM, 98% inhibition at 1 mM)
KM: 0.68 mM for undecaprenyl diphosphate (at pH 7.5 and 37°C)
kcat: 27 s-1 for undecaprenyl diphosphate (at pH 7.5 and 37°C)
Specific activity: 5.5 µmol/min/mg (with diacylglycerol diphosphate as substrate, at pH 7.5 and 37°C); 10.3 µmol/min/mg (with farnesyl diphosphate as substrate, at pH 7.5 and 37°C); 11.3 µmol/min/mg (with undecaprenyl diphosphate as substrate, at pH 7.5 and 37°C)
Localisation: membrane
Variants: E21A (the mutant shows 1.4% of wild type activity); H30A (the mutant shows 6.2% of wild type activity); Q164A (the mutant shows 24.3% of wild type activity); R174A (the mutant shows 0.13% of wild type activity); R189A (the mutant shows 12.1% of wild type activity); S173A (the mutant shows 2.2% of wild type activity); S175A (the mutant shows 41% of wild type activity); S196A (the mutant shows 36.8% of wild type activity); S26A (the mutant shows 15% of wild type activity); S27A (the mutant shows 0.013% of wild type activity)
Subunits: x * 25000, SDS-PAGE
pH optimum: 5-7.5 (a plateau of maximal activity is observed between 5.0 and 7.5. The enzyme does not show significant activity at acid pH values below 5.0)
Temperature optimum: 65-70 °C (the enzyme has optimal activity at 65-70°C which is about 16 fold higher than at 37°C)
Thermal stability: 73.5 °C (melting temperature)
Cloning: expressed in Escherichia coli C43(DE3) cells
Purification: Ni-NTA column chromatography and Superdex S200 gel filtration
Names used: bacA; C55-PP phosphatase; undecaprenyl-pyrophosphate phosphatase